# O1a-O2b:*-P1b:C8y-C8y
KEGG reaction class RC00151 (atom-type changes at the reaction centre, the different atoms and the matched atoms)

[Substrate-product pairs]
- Phenol / Phenolic phosphate
- Protein tyrosine / Protein tyrosine phosphate
- 4-Nitrophenol / 4-Nitrophenyl phosphate
- 4-Nitrophenol / Paraoxon
- [L-Glutamate:ammonia ligase (ADP-forming)] / Adenylyl-[L-glutamate:ammonia ligase (ADP-forming)]
- Aryl dialkyl phosphate / Phenol
- [Protein-PII] / Uridylyl-[protein-PII]
- Psilocybin / Psilocin
- 4-Hydroxytryptamine / Norbaeocystin

[Reactions]
- ATP + Protein tyrosine <=> ADP + Protein tyrosine phosphate (R02584)
- Protein tyrosine phosphate + H2O <=> Protein tyrosine + Orthophosphate (R02585)
- 4-Nitrophenyl phosphate + H2O <=> 4-Nitrophenol + Orthophosphate (R03024)
- ATP + [L-Glutamate:ammonia ligase (ADP-forming)] <=> Diphosphate + Adenylyl-[L-glutamate:ammonia ligase (ADP-forming)] (R03473)
- Adenylyl-[L-glutamate:ammonia ligase (ADP-forming)] + Orthophosphate <=> ADP + [L-Glutamate:ammonia ligase (ADP-forming)] (R03474)
- Aryl dialkyl phosphate + H2O <=> Dialkyl phosphate + Phenol (R03979)
- UTP + [Protein-PII] <=> Diphosphate + Uridylyl-[protein-PII] (R04733)
- Paraoxon + H2O <=> Diethylphosphoric acid + 4-Nitrophenol (R05548)
- Phenol + ATP + H2O <=> Phenolic phosphate + AMP + Orthophosphate (R05625)
- ATP + Psilocin <=> ADP + Psilocybin (R08480)
- ATP + 4-Hydroxytryptamine <=> ADP + Norbaeocystin (R11933)
- Psilocybin <=> Psilocin (R12142)

[Pathways]
- Aminobenzoate degradation (rn00627)
- Indole alkaloid biosynthesis (rn00901)
- Metabolic pathways (rn01100)
- Biosynthesis of secondary metabolites (rn01110)
- Microbial metabolism in diverse environments (rn01120)

[Orthologs]
- 4-nitrophenyl phosphatase [EC:3.1.3.41] (K01101)
- 4-hydroxytryptamine kinase [EC:2.7.1.222] (K22435)
- phenol phosphorylase subunit alpha [EC:2.7.1.238] (K25936)
- phenol phosphorylase subunit beta [EC:2.7.1.238] (K25937)
- phenol phosphorylase subunit delta gamma [EC:2.7.1.238] (K25938)
